MNXR155264: CDP-choline: diacylglycerol choline phosphotransferase (14:0/16:0)

Reaction: 1,2-Diacyl-sn-glycerol(14:0/16:0) (MNXM1091498) + CDP-choline (MNXM1103046) = Phosphatidylcholine(14:0/16:0) (MNXM1093703) + CMP (MNXM1103302)
Not balanced or not checked.
Compounds:
- 1,2-Diacyl-sn-glycerol(14:0/16:0) (MNXM1091498; biggM:12dgr140160)
- CDP-choline (MNXM1103046; chebi:58779), C14H25N4O11P2, charge -1, SMILES C[N+](C)(C)CCOP(=O)([O-])OP(=O)([O-])OC[C@H]1O[C@@H](N2C=CC(N)=NC2=O)[C@H](O)[C@@H]1O
- Phosphatidylcholine(14:0/16:0) (MNXM1093703; biggM:pc140160)
- CMP (MNXM1103302; chebi:60377), C9H12N3O8P, charge -2, SMILES NC1=NC(=O)N([C@@H]2O[C@H](COP(=O)([O-])[O-])[C@@H](O)[C@H]2O)C=C1

The same reaction in each source database:
- BiGG CHOPT_MYRS_PALM_c (CDP-choline: diacylglycerol choline phosphotransferase (14:0/16:0)): CMP C9H12N3O8P + H+ + Phosphatidylcholine(14:0/16:0) = CDPcholine C14H25N4O11P2 + 1,2-Diacyl-sn-glycerol(14:0/16:0)
